Signaling cascades mediated by the interaction between PrPC and AB oligomers
Binding between Prion Protein and Aβ Oligomers Contributes to the Pathogenesis of Alzheimer’s Disease. Chang Kong, et al. Virol Sin. 2019 Oct;34(5):475-488. PMC6814678, F5

Signaling cascades mediated by the interaction between PrPC and Aβ oligomers. A Binding between PrP and Aβ oligomers activates Fyn, which phosphorylates the NR2B subunit of the N-methyl-d-aspartate receptor, leading to its degradation. B An alternative pathway induced by PrP binding to Aβ oligomers, recruiting mGluR5, activating Fyn and leading to calcium accumulation and phosphorylation of eEF2, resulting in loss of neuron plasticity. The correlation between these two pathways remains to be determined.

Text mining of the figure suggests these Homo sapiens genes: DESI1, SLC35G1, APP, SUCLA2, C4BPA, PRNP, PRDX2, ABCB6, CARD14, GRIN1, GRIN2A, GRIN2B, GRIN2C, GRIN2D, GRIN3A, GRIN3B, FYN
